A lipid-related gene of Saccharomyces cerevisiae S288c (LIPID MAPS Proteome Database).

EC Number: 5.4.99.7
Biophysicochemical Properties: pH dependence: Optimum pH is 7. {ECO:0000269 PubMed:1731628}; Temperature dependence: Optimum temperature is 35 degrees Celsius. {ECO:0000269 PubMed:1731628};
Biophysicochemical Properties: pH dependence: Optimum pH is 7. ; Temperature dependence: Optimum temperature is 35 degrees Celsius. ;
Catalytic Activity: (3S)-2,3-epoxy-2,3-dihydrosqualene = lanosterol.
Enzyme Regulation: ERG27 is required for activity
Enzyme Regulation: ERG27 is required for activity. {ECO:0000269 PubMed:12842197}.
Function: Catalyzes the cyclization of (S)-2,3 oxidosqualene to lanosterol, a reaction that forms the sterol nucleus.
Pathway: Terpene metabolism; lanosterol biosynthesis; lanosterol from farnesyl diphosphate: step 3/3.
Similarity: Belongs to the terpene cyclase/mutase family
Similarity: Belongs to the terpene cyclase/mutase family. {ECO:0000305}.
Similarity: Contains 3 PFTB repeats
Similarity: Contains 3 PFTB repeats. {ECO:0000305}.
Subcellular Location: Lipid droplet. Endoplasmic reticulum membrane; Peripheral membrane protein. Note=Predominantly in lipid particles.
KEGG pathways: Biosynthesis of secondary metabolites; Metabolic pathways; Steroid biosynthesis
BioCyc pathways: lanosterol biosynthesis; superpathway of ergosterol biosynthesis; superpathway of ergosterol biosynthesis I
Reactome pathways: Cholesterol biosynthesis; Metabolism; Metabolism of lipids and lipoproteins
GO function: lanosterol synthase activity (IMP)
GO process: ergosterol biosynthetic process (IMP)
GO component: endoplasmic reticulum (IEA); lipid particle (IDA); membrane (IEA)
Domains: Prenyltransferase/squalene oxidase; Squalene cyclase; Terpene synthase, conserved site; Terpenoid cyclases/protein prenyltransferase alpha-alpha toroid

Name of this entry: ERG7, lanosterol synthase ERG7 (Saccharomyces cerevisiae S288c).